# ARG1 deficiency
KEGG variant 383v1, Homo sapiens
Type: Loss of function
Gene: ARG1  arginase 1

## Variations
mutations; OmimVar: 608313

## Networks
Urea cycle (nt06010)
Efferocytosis (nt06535)

## Diseases
Hyperargininemia (H00186)

## Drugs that target it
Pegzilarginase: D11695

## References
Uchino T et al. Three novel mutations in the liver-type arginase gene in three unrelated Japanese patients with argininemia. Am J Hum Genet 51:1406-12 (1992) PMID:1463019
